Caption: (A) Fragmentation pattern for [CN]+ ion at m/z 369.2; (B) Fragmentation pattern for [degradation product]+ ion at m/z 385.2; (C) Proposed degradation pathway of CN within lipid-based formulation.
Paper: Stabilization benefits of single and multi-layer self-nanoemulsifying pellets: A poorly-water soluble model drug with hydrolytic susceptibility. Ahmad Abdul-Wahhab Shahba, et al. PLoS One. 2018;13(7):e0198469. PMC6053139, F3
Pathway figure: Stabilization benefits of single and multi-layer self-nanoemulsifying pellets: A poorly-water soluble model drug with hydrolytic susceptibility
